Dimethylacryloyl-CoA (cpd01966) in ModelSEED biochemistry

formula C26H38N7O17P3S, charge -4, mass 846.0; SMILES CC(C)=CC(=O)SCCNC(=O)CCNC(=O)[C@H](O)C(C)(C)COP(=O)([O-])OP(=O)([O-])OC[C@H]1O[C@@H](n2cnc3c(N)ncnc32)[C@H](O)[C@@H]1OP(=O)([O-])[O-]; InChIKey BXIPALATIYNHJN-ZMHDXICWSA-J

Synonyms: 3'-phosphonatoadenosine 5'-{3-[(3R)-3-hydroxy-2,2-dimethyl-4-{[3-({2-[(3-methylbut-2-enoyl)sulfanyl]ethyl}amino)-3-oxopropyl]amino}-4-oxobutyl]diphosphate}; 3-Methylbut-2-enoyl-CoA; 3-Methylcrotonoyl-CoA; 3-Methylcrotonyl-CoA; 3-methyl-(2E)-butenoyl-CoA; 3-methyl-2-butenoyl-CoA; 3-methylbut-2-enoyl-CoA; 3-methylbut-2-enoyl-CoA tetraanion

KEGG C03069; MetaCyc 3-METHYL-CROTONYL-COA; ChEBI 57344; BiGG 3mb2coa

Formed in:
- 3-Hydroxyisovaleryl-CoA <=> H2O + Dimethylacryloyl-CoA (rxn02888, EC 4.2.1.17)
- Isovaleryl-CoA + A <=> Dimethylacryloyl-CoA + AH2 (rxn06585, EC 1.3.8.4)
- CoA + 5-Methyl-3-oxo-4-hexenoyl-CoA <=> Acetyl-CoA + Dimethylacryloyl-CoA (rxn07884, EC 2.3.1.-, 2.3.1.16)
- Isovaleryl-CoA + ETF-Oxidized <=> Dimethylacryloyl-CoA + ETF-Reduced (rxn26011, EC 1.3.8.-, 1.3.8.4)
- Dimethylacryloyl-CoA [inside] <=> Dimethylacryloyl-CoA [outside] (rxn32894)
- Isovaleryl-CoA + Electron-transferring flavoprotein <=> Dimethylacryloyl-CoA + Reduced electron-transferring flavoprotein (rxn39441)
- H+ + Isovaleryl-CoA + oxidized [electron-transfer flavoprotein] <=> Dimethylacryloyl-CoA + Reduced electron-transferring flavoprotein (rxn48742)
Consumed in:
- FADH2 + Dimethylacryloyl-CoA => FAD + Isovaleryl-CoA (rxn02866, EC 1.3.8.4, 1.3.99.10)
- ATP + H2CO3 + Dimethylacryloyl-CoA <=> ADP + Phosphate + H+ + 3-Methylglutaconyl-CoA (rxn02889, EC 6.4.1.4)
- H2O + ATP + CO2 + Dimethylacryloyl-CoA <=> ADP + Phosphate + 2 H+ + 3-Methylglutaconyl-CoA (rxn11036)
- NADH + H+ + Dimethylacryloyl-CoA => NAD + Isovaleryl-CoA (rxn13659, EC 1.3.99.10)
- Dimethylacryloyl-CoA + N(6)-carboxybiotinyl-L-lysyl-[protein] <=> 3-Methylglutaconyl-CoA + N(6)-biotinyl-L-lysyl-[protein] (rxn48802)